SS18 (synovial sarcoma translocation, chromosome 18)
Signalling relations curated in SPIKE. Organism: Homo sapiens.

- Interacts with: GRB2 (Y2H) [PMID 20936779]